Lysosome and autophagy pathway in normal cells (A) and lysosomal storage disease (LSD) cells (B)
Potential Treatment of Lysosomal Storage Disease through Modulation of the Mitochondrial—Lysosomal Axis. Myeong Uk Kuk, et al. Cells. 2021 Feb;10(2):420. PMC7921977, F1

Schematic representation of the lysosome and autophagy pathway in normal cells (A) and lysosomal storage disease (LSD) cells (B). (A) Lysosomes fuse with autophagosomes to form autolysosomes. Lysosomes also fuse with endosomes to form highly dynamic membrane structures called endolysosomes. Functional lysosomes require an acidic environment in the lysosomal lumen (pH 4.5 to 5.0) maintained by the V-ATPase proton pump and an adequate level of calcium ions maintained by the TRPML1 transporter. TRPML1: mammalian mucolipin TRP channel subfamily, V-ATPase: a vacuolar ATPase. (B) LSD is a metabolic disorder caused by mutations in genes that encode lysosomal enzymes, consequently leading to accumulation of various substrates. Lysosomes loaded with undigested substances lead to defective lysosomal fusion with autophagosomes or endosomes. Furthermore, lysosomes of LSD exhibit alterations in lysosomal pH and lysosomal Ca2+ homeostasis.

Automatic matches of the figure's words to Homo sapiens gene names (unchecked): MCOLN1, DNASE1L3
